MNXR166724: beta-amyrin 11-oxidase

Reaction: beta-amyrin + 2 reduced [NADPH--hemoprotein reductase] + 2 O2 = 2 oxidized [NADPH--hemoprotein reductase] + 11-oxo-beta-amyrin + 3 H2O
Not balanced or not checked.
Compounds:
- beta-amyrin (MNXM1077; chebi:10352), C30H50O, charge 0, SMILES CC1(C)CC[C@]2(C)CC[C@]3(C)C(=CC[C@@H]4[C@@]5(C)CC[C@H](O)C(C)(C)[C@@H]5CC[C@]43C)[C@@H]2C1
- reduced [NADPH--hemoprotein reductase] (MNXM1090405; rheaG:11964)
- O2 (MNXM735438; chebi:15379), O2, charge 0, SMILES O=O
- oxidized [NADPH--hemoprotein reductase] (MNXM1090406; rheaG:11965)
- 11-oxo-beta-amyrin (MNXM1371460; chebi:63184), C30H48O2, charge 0, SMILES CC1(C)CC[C@]2(C)CC[C@]3(C)C(=CC(=O)[C@@H]4[C@@]5(C)CC[C@H](O)C(C)(C)[C@@H]5CC[C@]43C)[C@@H]2C1
- H2O (WATER; mnx:WATER), H2O, charge 0, SMILES [H]O[H]
EC numbers: 1.14.14.152 (beta-amyrin 11-oxidase)

The same reaction in each source database:
- Rhea 31711: beta-amyrin + 2 reduced [NADPH--hemoprotein reductase] + 2 O2 = 11-oxo-beta-amyrin + 2 oxidized [NADPH--hemoprotein reductase] + 3 H2O + 2 H(+)
